gb:co360592 (ZFIN:ZDB-GENE-071015-3)
Organism: Danio rerio
Type: Gene Ontology causal activity model

Other statements:
- gb:co360592 (located in cytoplasm) [PMID 25139857]
- gb:co360592 (located in nucleus) [PMID 25139857]